Organism: Mus musculus
Source: miRTarBase
Content: experimentally tested microRNA to target interactions; genes are those of the organism named

Repressed targets with strong evidence (20):
- Acvr2a (activin receptor IIA): Luciferase reporter assay, qRT-PCR, Western blot (site aacaugacACAGCUUGUGAAUGUg); Luciferase reporter assay, qRT-PCR, Western blot, Sequencing; PMID 23527246, 19536157
- Bcl2 (B cell leukemia/lymphoma 2): Luciferase reporter assay, Microarray, Reporter assay (site CCAUUCAUCUGUAUUAACGUUGGAAUGUAC); Flow, Immunofluorescence, Immunohistochemistry, Luciferase reporter assay, qRT-PCR, Western blot (site UCUGUAUUAACUUUGGAAUGUAC, UCUGUAUUAACUUUGCAUUCUC); Luciferase reporter assay, Microarray, Other, Sequencing, Reporter assay; PMID 17344418, 28382720, 19536157
- Carm1 (coactivator-associated arginine methyltransferase 1): Immunofluorescence, Luciferase reporter assay, qRT-PCR, Western blotting (site GGUUCACCUCACACUUGAAUGUA); PMID 31721723
- Cbx7 (chromobox 7): ChIP-seq, Luciferase reporter assay; PMID 22226354
- Cd69 (CD69 antigen): Luciferase reporter assay, Microarray, Reporter assay;Other (site GGUUUCAGUGGUAGGAAGAGCUGAAUGUAG); PMID 17344418
- Gata6 (GATA binding protein 6): Luciferase reporter assay (site ACAGCAUUUUUAUAAUGAAUGUA); PMID 23262291
- Hoxa (homeobox A cluster): GFP reporter assay, Western blot (site gttccaaggttaaactcgctcactgctaaaatattTGAATGTa, gttccaaggttaaagtcgctcactgctaaaatattTATCAGTa); PMID 16489342
- Hoxa11 (homeobox A11): Reporter assay; PMID 16489342
- Idh1 (isocitrate dehydrogenase 1 (NADP+), soluble): Luciferase reporter assay, qRT-PCR, Western blot; PMID 25739786
- Il1a (interleukin 1 alpha): Luciferase reporter assay, qRT-PCR, Western blot; PMID 23516523
- Mecp2 (methyl CpG binding protein 2): Immunoprecipitaion, Luciferase reporter assay (site UUCAGUAAACCUGUCUGAAUGUA); PMID 23650073
- Msx2 (msh homeobox 2): Luciferase reporter assay, qRT-PCR, Western blot (site accagacuccaggauggauguu, accagacucuaaaauagauauu); PMID 22937097
- Rgs4 (regulator of G-protein signaling 4): Luciferase reporter assay (site UGUAUUCAAUGUGUGUGAAUGUG, GGGUUGGUCUAGAGCUGAAUGUU); PMID 23262291
- Spp1 (secreted phosphoprotein 1): HITS-CLIP, luciferasereporterassay, qrt-pcr; PMID 25083871, 33348707
- Stat3 (signal transducer and activator of transcription 3): Flow, Immunofluorescence, Immunohistochemistry, Luciferase reporter assay, qRT-PCR, Western blot; PMID 28382720
- Tbr1 (T-box brain transcription factor 1): Luciferase reporter assay, Western blot (site UGCCAAAGAGACCAUUGAAUGUU); PMID 23262291
- Tcra (T cell receptor alpha chain): Luciferase reporter assay, Microarray, Reporter assay (site GGUUUCAGUGGUAGGAAGAGCUGAAUGUAG); PMID 17344418
- Tgfb1 (transforming growth factor, beta 1): Luciferase reporter assay, qRT-PCR, Western blot; PMID 27411504
- Tgfbi (transforming growth factor, beta induced): Luciferase reporter assay, Western blot (site UGCCAAAGAGACCAUUGAAUGUU, UGCCAAAGAGACCAUUCACUCAU); Luciferase reporter assay, Western blot; PMID 23262291, 27411504
- Xiap (X-linked inhibitor of apoptosis): Immunoprecipitaion, Luciferase reporter assay (site UCUUCUUGCUCUAAUUGAAUGUG); PMID 23650073

Tested and not found to be a functional target (3):
- Tox (thymocyte selection-associated high mobility group box): Luciferase reporter assay, Microarray; PMID 17344418
- Egr1 (early growth response 1): Luciferase reporter assay, Microarray; PMID 17344418
- Runx1 (runt related transcription factor 1): Luciferase reporter assay, Microarray; PMID 17344418

Weak evidence from HITS-CLIP, PMID 19536157 (2):
Ms4a4c, Arhgef15

Weak evidence from HITS-CLIP, PMID 21258322 (11):
- 4930563E22Rik (RIKEN cDNA 4930563E22 gene)
- Adamts9 (ADAM metallopeptidase with thrombospondin type 1 motif 9)
- Aqp3 (aquaporin 3)
- Clmn (calmin)
- Dagla (diacylglycerol lipase, alpha)
- Gpd1l (glycerol-3-phosphate dehydrogenase 1-like)
- H2-D1 (histocompatibility 2, D region locus 1)
- Ikzf2 (IKAROS family zinc finger 2)
- Itpk1 (inositol 1,3,4-triphosphate 5/6 kinase)
- Smarca4 (SWI/SNF related, matrix associated, actin dependent regulator of chromatin, subfamily a, member 4)
- Zfp689 (zinc finger protein 689)

Weak evidence from HITS-CLIP, PMID 23142080 (3):
Ebf3, Lnpk, Nacc1

Weak evidence from HITS-CLIP, PMID 23597149 (1):
- Disp3 (dispatched RND transporter family member 3)

Weak evidence from HITS-CLIP, PMID 25083871 (11):
Bnc2, Osbpl3, Ap1g1, Tulp3, Pabir2, Trim2, Sgpp1, Rad51d, Magea5, Stk32a, Atp2a2

microRNA: mmu-miR-181a-5p
